MIBiG BGC0002459: preterpestacin I

Organism: Bipolaris sorokiniana (NCBI taxon 45130)
Biosynthetic class: terpene
Locus: MN642086.1, positions 1-44425. Evidence linking the locus to the compound: Heterologous expression; Enzymatic assays
Annotation: completeness unknown, quality questionable, entry retired (Missing gene annotations).

Compounds
- preterpestacin I

References: PMID 34155529, doi:10.1007/s00253-021-11192-3